Target: POP4
Organism: Homo sapiens
Identifier: O95707
Protein name: Ribonuclease P protein subunit p29

Regulation collected from pathway and interaction resources:
ATM (Serine-protein kinase ATM) acts on POP4 [SPIKE; PMID 17525332]
ATR (Serine/threonine-protein kinase ATR) acts on POP4 [SPIKE; PMID 18077418]
Signalling regulators without a cited paper, each acts on POP4: CHEK1 [HPRD, PhosphoSite, iPTMnet, phosphoELM]
Phosphorylation at Ser10 by CHEK1 [HPRD, PhosphoSite, phosphoELM]
Binding partners, no direction known: POP1 [HINT, HPRD, IntAct, SPIKE; PMID 15096576, 33961781, 16189514]; POP5 [HINT, HPRD, IntAct, SPIKE; PMID 15096576, 33961781, 10352175, 16189514]; RPP14 [HINT, HPRD, IntAct, SPIKE; PMID 15096576, 33961781, 17145710]; RPP25 [HINT, HPRD, IntAct, SPIKE; PMID 15096576, 33961781, 17145710]; RPP30 [HINT, HPRD; PMID 11455963, 30454648, 33961781, 35271311]; RPP38 [HINT, HPRD, IntAct, SPIKE; PMID 11455963, 15096576, 30454648, 33961781, 16189514]

Intercellular roles and location: intracellular